Morroniside
KEGG compound C17000

Properties
Formula: C17H26O11
Exact mass: 406.1475
Mol weight: 406.38

Cross-references
CAS: 25406-64-8
PubChem: 96023486
ChEBI: 80852
KNApSAcK: C00037513
J-GLOBAL: J247.978H
